Glucan 1,3-beta-glucosidase I/II (EXG1, YLR300W, UniProt P23776); also called Exo-1,3-beta-glucanase I/II, Soluble cell wall protein 6

Organism: Saccharomyces cerevisiae S288C
EC: 3.2.1.58
Location: Secreted, cell wall. Secreted
General function: Involved in hydrolase activity, hydrolyzing O-glycosyl compounds
Specific function: Glucanases possibly play a role in cell expansion during growth, in cell-cell fusion during mating, and in spore release during sporulation. This enzyme hydrolyzes both 1,3-beta- and 1,6- beta-linkages and even has beta-glucosidase activity. It could also function biosynthetically as a transglycosylase

Reactions:
Alpha-D-Glucose + 1,3-beta-D-Glucan <=> 1,3-beta-D-Glucan + water

Pathways:
Starch and sucrose metabolism (PW002481); Starch and sucrose metabolism (ec00500)

Metabolites:
Alpha-D-Glucose; D-Glucose; water; 1,3-beta-D-Glucan

Gene Ontology:
Function: catalytic activity; binding; ion binding; cation binding; hydrolase activity; hydrolase activity, acting on glycosyl bonds; hydrolase activity, hydrolyzing O-glycosyl compounds
Process: metabolic process; primary metabolic process; carbohydrate metabolic process

References:
PMID 1900250, PMID 9169871, PMID 17322287, PMID 2125957, PMID 8488724, PMID 9748433, PMID 14562106, PMID 14730348